ATP5F1D
Organism: Homo sapiens
Identifier: P30049
Protein name: ATP synthase F(1) complex subunit delta, mitochondrial

Regulation collected from pathway and interaction resources:
- MYC (Myc proto-oncogene protein) activates ATP5F1D [SPIKE; PMID 17093053]
- AR (Androgen receptor) regulates transcription of ATP5F1D [HTRIdb; PMID 20610535]
- Binding partners, no direction known: ATP5F1E [HINT, HuRI, IntAct; PMID 33961781, 37244256, 32296183]

Intercellular roles and location: intracellular, receptor